Pathway figure: Human prostate cancer vaccines – proposed mechanisms of action and future combinatorial treatment strategies
Paper: Human prostate cancer vaccines – proposed mechanisms of action and future combinatorial treatment strategies. Sean M. Geary, et al. Nat Rev Urol. ;10(3):149-160. PMC4358823, F2
Candidate Homo sapiens genes, from OCR of the figure and alias matching: CD4, CD86, CD80, CD28
Candidate Mus musculus genes, from OCR of the figure and alias matching: Cd4, Cd86, Cd80, Cd28

Caption: Ad5-PSA directly infects immature DCs (a receptor-mediated process) (1a) resulting in DC maturation and presentation of MHC class I in association with PSA epitopes (2). In addition, Ad5-PSA infects somatic cells (1a’) which are then recognized (1b) and killed (1c) by NK cells through an E1A-independent pathway involving NKG2D/stress-induced protein interaction. NK-mediated killing results in apoptotic bodies (1d) being taken up by immature DCs (1e) and promoting DC maturation and presentation of PSA epitopes in association with MHC class II (2). In the lymph node, activated DCs trigger activation and proliferation of PSA-specific CD8+ T lymphocytes (3a) possibly with the aid of activated CD4+ T lymphocytes (3b) supplying additional IL-2 (3c). PSA-specific CTLs then circulate to tumor sites and kill tumor cells through PCD (4).
